MNXR199293: reaction in the MetaNetX namespace

Reaction: 11-demethylbrucine = beta-colubrine
Not balanced or not checked.

The same reaction in each source database:
- KEGG R13340: beta-Colubrine <=> 11-Demethylbrucine
